Reaction catalysed:
- N(pros)-phospho-L-histidyl-[protein](out) + sucrose = sucrose 6(G)-phosphate(in) + L-histidyl-[protein]
Rhea reactions: N(pros)-phospho-L-histidyl-[protein](out) + sucrose = sucrose 6(G)-phosphate(in) + L-histidyl-[protein] (RHEA:49236)

Swiss-Prot proteins (9 in 9 organisms):
- Bacillus subtilis (strain 168): sacP (P05306)
- Klebsiella pneumoniae: scrA (P27219)
- Lactococcus lactis subsp. lactis (Streptococcus lactis): sacB (Q04938)
- Pasteurella multocida (strain Pm70): scrA (Q9CJZ2)
- Pediococcus pentosaceus: scrA (P43470)
- Salmonella typhimurium: scrA (P08470)
- Staphylococcus xylosus: scrA (P51184)
- Streptococcus mutans serotype c (strain ATCC 700610 / UA159): scrA (P12655)
- Vibrio alginolyticus: scrA (P22825)

This is EC 2.7.1.211, protein-N(pi)-phosphohistidine--sucrose phosphotransferase.
Other names: sucrose PTS permease
Class: Transferases (EC 2.-.-.-) > Transferring phosphorus-containing groups (EC 2.7.-.-) > Phosphotransferases with an alcohol group as acceptor (EC 2.7.1.-)
Comments:
- This enzyme is a component (known as enzyme II) of a phosphoenolpyruvate (PEP)-dependent, sugar transporting phosphotransferase system (PTS).
- The system, which is found only in prokaryotes, simultaneously transports its substrate from the periplasm or extracellular space into the cytoplasm and phosphorylates it.
- The phosphate donor, which is shared among the different systems, is a phospho-carrier protein of low molecular mass that has been phosphorylated by EC 2.7.3.9.
- Enzyme II, on the other hand, is specific for a particular substrate, although in some cases alternative substrates can be transported with lower efficiency.
- The reaction involves a successive transfer of the phosphate group to several amino acids within the enzyme before the final transfer to the substrate.
